Reaction catalysed:
- an alpha-D-Man-(1->2)-alpha-D-Man-(1->2)-alpha-D-Man-(1->3)-[alpha-D-Man-(1->2)-alpha-D-Man-(1->3)-[alpha-D-Man-(1->2)-alpha-D-Man-(1->6)]-alpha-D-Man-(1->6)]-beta-D-Man-(1->4)-beta-D-GlcNAc-(1->4)-alpha-D-GlcNAc-diphospho-di-trans,poly-cis-dolichol + a di-trans,poly-cis-dolichyl beta-D-glucosyl phosphate = an alpha-D-Glc-(1->3)-alpha-D-Man-(1->2)-alpha-D-Man-(1->2)-alpha-D-Man-(1->3)-[alpha-D-Man-(1->2)-alpha-D-Man-(1->3)-[alpha-D-Man-(1->2)-alpha-D-Man-(1->6)]-alpha-D-Man-(1->6)]-beta-D-Man-(1->4)-beta-D-GlcNAc-(1->4)-alpha-D-GlcNAc-diphospho-di-trans,poly-cis-dolichol + a di-trans,poly-cis-dolichyl phosphate + H(+)
Rhea reactions: an alpha-D-Man-(1->2)-alpha-D-Man-(1->2)-alpha-D-Man-(1->3)-[alpha-D-Man-(1->2)-alpha-D-Man-(1->3)-[alpha-D-Man-(1->2)-alpha-D-Man-(1->6)]-alpha-D-Man-(1->6)]-beta-D-Man-(1->4)-beta-D-GlcNAc-(1->4)-alpha-D-GlcNAc-diphospho-di-trans,poly-cis-dolichol + a di-trans,poly-cis-dolichyl beta-D-glucosyl phosphate = an alpha-D-Glc-(1->3)-alpha-D-Man-(1->2)-alpha-D-Man-(1->2)-alpha-D-Man-(1->3)-[alpha-D-Man-(1->2)-alpha-D-Man-(1->3)-[alpha-D-Man-(1->2)-alpha-D-Man-(1->6)]-alpha-D-Man-(1->6)]-beta-D-Man-(1->4)-beta-D-GlcNAc-(1->4)-alpha-D-GlcNAc-diphospho-di-trans,poly-cis-dolichol + a di-trans,poly-cis-dolichyl phosphate + H(+) (RHEA:30635)
Pathways recorded on its proteins:
- Protein modification; protein glycosylation (11)

Swiss-Prot proteins (11 in 11 organisms):
- Arabidopsis thaliana (Mouse-ear cress): At5g38460 (Q9FF17)
- Caenorhabditis elegans: algn-6 (Q09226)
- Dictyostelium discoideum (Social amoeba): alg6 (Q54QG6)
- Drosophila melanogaster (Fruit fly): gny (Q9VKX7)
- Gallus gallus (Chicken): ALG6 (Q802T2)
- Homo sapiens (Human): ALG6 (Q9Y672)
- Mus musculus (Mouse): Alg6 (Q3TAE8)
- Pongo abelii (Sumatran orangutan) (Pongo pygmaeus abelii): ALG6 (Q5NVS8)
- Rattus norvegicus (Rat): Alg6 (Q3T1L5)
- Saccharomyces cerevisiae (strain ATCC 204508 / S288c) (Baker's yeast): ALG6 (Q12001)
- Schizosaccharomyces pombe (strain 972 / ATCC 24843) (Fission yeast): alg6 (O43053)

This is EC 2.4.1.267, dolichyl-P-Glc:Man9GlcNAc2-PP-dolichol alpha-1,3-glucosyltransferase.
Other names: Dol-P-Glc:Man9GlcNAc2-PP-Dol alpha-1->3-glucosyltransferase
Class: Transferases (EC 2.-.-.-) > Glycosyltransferases (EC 2.4.-.-) > Hexosyltransferases (EC 2.4.1.-)
Comments:
- The successive addition of three glucose residues by EC 2.4.1.267, EC 2.4.1.265 and EC 2.4.1.256 represents the final stage of the lipid-linked oligosaccharide assembly.
